Regulated entity: RUNX1T1
Type: protein
Organism: Homo sapiens
Identifier: Q06455
Protein name: Protein CBFA2T1

Curated causal relations that act on it:
- GATA1 (Erythroid transcription factor) increases the expression of RUNX1T1 by transcriptional regulation (indirect).
  Evidence (PMID 20487545; Homo sapiens, erythroid cell; Regulation): GATA-1 transcription factor binds and transactivates the ETO proximal promoter in an erythroid/megakaryocytic-specific manner. Thus, trans-acting factors that are essential in erythroid/megakaryocytic differentiation govern ETO expression.